SPC25 (Homo sapiens): relations recorded in Comparative Toxicogenomics Database
Pathway Commons computed the links between genes from records about chemicals. Many just mean that two genes share a chemical or a treatment in the cited papers.

SPC25 has its expression controlled by ESR1 [PMID 18310284]; ESR2 [PMID 18310284]; FGF2 [PMID 37664457].
SPC25 has its state changed by AQP7 [PMID 11972053, 32406909]; AQP9 [PMID 11972053, 19341753, 32406909]; AS3MT [PMID 28537708, 32406909]; CTSL [PMID 23968587, 32406909]; GSTO1 [PMID 16930657, 32406909]; PNP [PMID 12928150, 19248796, 32406909]; SLCO1B1 [PMID 16479312, 32406909].
SPC25 is affected by 1,1,1-Trichloro-2-(o-chlorophenyl)-2-(p-chlorophenyl)ethane [PMID 18204070]; 17beta-estradiol [PMID 18310284, 19167446]; 2,2',4,4'-Tetrabromodiphenyl ether [PMID 19095052]; 2-methylcholine [PMID 21179406]; 2-palmitoylglycerol [PMID 37199045]; Arsenic [PMID 25304211]; Arsenic Trioxide [PMID 26705709]; Copper [PMID 20971185]; Delta(9)-tetrahydrocannabinol [PMID 29691375]; Enterolactone [PMID 19167446]; N(alpha)-methyl-L-tryptophan [PMID 31054353]; N-Nitrosopyrrolidine [PMID 32234424]; Resveratrol [PMID 19167446]; T-2 toxin [PMID 34581912]; aflatoxin B1 [PMID 20106945]; aflatoxin M1 [PMID 30928695]; all-trans-retinoic acid [PMID 21934132, 33167477]; alpha phellandrene [PMID 25075043]; antimycin A [PMID 33512557]; aristolochic acid A [PMID 33212167]; arsenite(3-) [PMID 32406909]; atrazine [PMID 22378314]; azathioprine [PMID 22623647]; benzo[a]pyrene [PMID 19770486, 20064835, 20106945, 20713471, 21715664, 22316170 and 1 more]; benzo[a]pyrene diol epoxide I [PMID 20382639].
SPC25 is affected by bis(2-chloroethyl) sulfide [PMID 25102026]; bisphenol A [PMID 19490990, 29275510, 30903817, 31601247, 32145629, 34947998]; cadmium atom [PMID 21120746]; calcitriol [PMID 21592394]; cisplatin [PMID 25270620, 27594783]; cobalt dichloride [PMID 19320972, 19376846]; copper(II) sulfate [PMID 19549813]; coumestrol [PMID 18310284, 19167446]; cyclosporin A [PMID 19159671, 20106945, 21632981, 25562108, 27989131]; dicrotophos [PMID 28302478]; diethylstilbestrol [PMID 36621641]; fenpyroximate [PMID 33512557]; folic acid [PMID 24657277]; ivermectin [PMID 32959892]; leflunomide [PMID 28988120]; lucanthone [PMID 21148553]; methotrexate [PMID 24657277]; methyl methanesulfonate [PMID 23649840]; nickel atom [PMID 25583101]; palbociclib [PMID 22869556]; paracetamol [PMID 29067470]; paraquat [PMID 35182771]; perfluorooctanoic acid [PMID 36326898]; phytoestrogen [PMID 18310284]; picoxystrobin [PMID 33512557].
SPC25 is affected by progesterone [PMID 21540246]; propanal [PMID 26079696]; pyrimidifen [PMID 33512557]; quercetin [PMID 21632981]; quinolin-8-ol [PMID 21632981]; rotenone [PMID 33512557]; silicon dioxide [PMID 23806026, 25895662]; sodium arsenite [PMID 29301061, 29361514, 34032870]; sunitinib [PMID 31533062]; tebufenpyrad [PMID 33512557]; testosterone [PMID 21592394]; thapsigargin [PMID 22378314]; thifluzamide [PMID 33512557]; tunicamycin [PMID 22378314]; valproic acid [PMID 24935251, 27188386, 29154799].
SPC25 is in a complex with G3BP1.